Type: synthetic organic

Targets:
AKT serine/threonine kinase 1 [AKT1] (inhibitor, inhibition, selective; pIC50 8.7; human; PMID 18800763)
AKT serine/threonine kinase 1 [AKT1] (inhibitor, inhibition, selective; pKd 8.7; human; PMID 22037378)
AKT serine/threonine kinase 2 [AKT2] (inhibitor, inhibition; pIC50 7.9; human; PMID 18800763)
AKT serine/threonine kinase 3 [AKT3] (inhibitor, inhibition; pIC50 8.1; human; PMID 18800763)
large tumor suppressor kinase 2 [LATS2] (inhibitor, inhibition; pKd 6.8; human; PMID 22037378)
p21 (RAC1) activated kinase 4 [PAK4] (inhibitor, inhibition; pIC50 8.0; human; PMID 18800763)
p21 (RAC1) activated kinase 5 [PAK5] (inhibitor, inhibition; pIC50 7.3; human; PMID 18800763)
p21 (RAC1) activated kinase 6 [PAK6] (inhibitor, inhibition; pIC50 8.2; human; PMID 18800763)
protein kinase, cAMP-dependent, catalytic, alpha subunit [PRKACA] (inhibitor, inhibition; pKd 7.7; human; PMID 22037378)
protein kinase, cAMP-dependent, catalytic, beta subunit [PRKACB] (inhibitor, inhibition; pKd 7.9; human; PMID 22037378)
protein kinase C theta [PRKCQ] (inhibitor, inhibition; pIC50 8.7; human; PMID 18800763)
Protein kinase G (PKG) 1 [PRKG1] (inhibitor, inhibition; pIC50 7.5; human; PMID 18800763)
protein kinase X-linked [PRKX] (inhibitor, inhibition; pIC50 8.3; human; PMID 18800763)

Ligand: GSK690693